TDP-43 and ER Stress in Neurodegeneration: Friends or Foes?
TDP-43 and ER Stress in Neurodegeneration: Friends or Foes?. Lorena de Mena, et al. Front Mol Neurosci. 2021;14:772226. PMC8573113, F2

Unfolded protein response (UPR) pathways. Upon ER stress, the ER launches three pathways collectively known as the unfolded protein response (UPR) in an attempt to restore proteostasis: (A) IRE1 homodimerizes and autophosphorylates to promote the alternative splicing of Xbp1 mRNA into the Xbp1 spliced form (Xbp1s) transcript. After translation, the resulting Xbp1s transcription factor translocates to the nucleus of the cell to activate ER chaperones, ERAD components, and lipid biosynthesis factors. (B) PERK homodimerizes and autophosphorylates to induce eIF-2α phosphorylation ultimately leading to the upregulation of the transcription factor ATF4. This will result in subsequent upregulation of amino acid metabolism, stress response, and apoptosis. (C) ATF6 translocates to the Golgi where it is cleaved into its active form ATF6f and then moves to the nucleus to trigger the expression of ER chaperones, XBP-1, CHOP, and members of the ER-associated degradation (ERAD) pathway. Abbreviations: ATF, activating transcription factor; ATF6f, activating transcription factor 6 fragment; CHOP, C/EBP-homologous protein; eIF-2α, eukaryotic translation initiation factor 2α; ERAD, ER-associated degradation; IRE1, inositol requiring transmembrane kinase/endonuclease-1; P, phosphate; PERK, PKR-like ER kinase; XBP-1 unspliced, X-box binding protein 1; XBP1s, XBP-1 spliced.

Text mining of the figure suggests these Homo sapiens genes: XBP1, EIF2A, ATF4, ATF6
Text mining of the figure suggests these Mus musculus genes: Xbp1, Eif2a, Atf4, Atf6
